gdap1 (ZFIN:ZDB-GENE-050522-424)
Organism: Danio rerio
Type: Gene Ontology causal activity model

Annotated activities:
- gdap1 acts causally upstream of or within neuron projection development [mutant phenotype: PMID 30677530]